Reduced, Prostaglandin F2alpha concentration, plasma leads to Reduced, Pheromone release
Key event relationship 678, AOP-Wiki
Upstream event: Reduced, Prostaglandin F2alpha concentration, plasma
Downstream event: Reduced, Pheromone release

Part of:
- Cyclooxygenase inhibition leading to reproductive dysfunction via inhibition of pheromone release (AOP 101)